ZBED2 (Homo sapiens): relations recorded in Comparative Toxicogenomics Database
Gene-to-gene relations here were derived automatically, often by joining two papers through a shared chemical. They need not mean that one gene acts on the other.

ZBED2 has its expression controlled by TGFB1 [PMID 30165855].
ZBED2 is affected by 17beta-estradiol [PMID 17404688, 23019147, 30165855]; CGP 52608 [PMID 28238834]; N(alpha)-methyl-L-tryptophan [PMID 31054353]; N-nitrosodiethylamine [PMID 21527772]; aldehyde [PMID 25014914]; amphotericin B [PMID 28534445]; arachidonic acid [PMID 16704987]; benzo[a]pyrene [PMID 27901495]; bisphenol A [PMID 29718440]; butanal [PMID 26079696]; chloropicrin [PMID 26352163]; crocidolite asbestos [PMID 25351596]; cyclosporin A [PMID 27989131]; fonofos [PMID 22847954]; formaldehyde [PMID 27664576]; genistein [PMID 23019147]; hydroquinone [PMID 31256213]; methylarsonous acid [PMID 23487506]; parathion [PMID 22847954]; pentanal [PMID 26079696]; phenobarbital [PMID 19084549]; progesterone [PMID 17404688, 18070364, 21540246]; propanal [PMID 26079696]; silicon dioxide [PMID 25351596]; sodium arsenite [PMID 23876855, 24570342].
ZBED2 is affected by terbufos [PMID 22847954]; triacsin C [PMID 16704987].
ZBED2 is in a complex with RORA.